MNXR158055: 3-hydroxacyl-CoA dehydrogenase (18:4 3-hydroxy-(6Z,9Z,12Z,15Z))

Reaction: 3-hydroxy-(6Z,9Z,12Z,15Z)-octadecatetraenoyl-CoA (MNXM1091815) + NAD(+) (MNXM8) = 3-oxo-(6Z,9Z,12Z,15Z)-octadecatetraenoyl-CoA (MNXM1091896) + NADH (MNXM10)
Not balanced or not checked.
Compounds:
- 3-hydroxy-(6Z,9Z,12Z,15Z)-octadecatetraenoyl-CoA (MNXM1091815; biggM:3hod691215coa)
- NAD(+) (MNXM8; chebi:57540), C21H26N7O14P2, charge -1, SMILES NC(=O)C1=CC=C[N+]([C@@H]2O[C@H](COP(=O)([O-])OP(=O)([O-])OC[C@H]3O[C@@H](N4C=NC5=C4N=CN=C5N)[C@H](O)[C@@H]3O)[C@@H](O)[C@H]2O)=C1
- 3-oxo-(6Z,9Z,12Z,15Z)-octadecatetraenoyl-CoA (MNXM1091896; biggM:3ood691215coa)
- NADH (MNXM10; chebi:57945), C21H27N7O14P2, charge -2, SMILES NC(=O)C1=CN([C@@H]2O[C@H](COP(=O)([O-])OP(=O)([O-])OC[C@H]3O[C@@H](N4C=NC5=C4N=CN=C5N)[C@H](O)[C@@H]3O)[C@@H](O)[C@H]2O)C=CC1

The same reaction in each source database:
- BiGG HADH184_3H6Z9Z12Z15Z_x (3-hydroxacyl-CoA dehydrogenase (18:4 3-hydroxy-(6Z,9Z,12Z,15Z))): H+ + Nicotinamide adenine dinucleotide - reduced + 3-oxo-(6Z,9Z,12Z,15Z)-octadecatetraenoyl-CoA = Nicotinamide adenine dinucleotide + 3-hydroxy-(6Z,9Z,12Z,15Z)-octadecatetraenoyl-CoA
